7-cyano-7-deazaguanine biosynthesis in Salmonella paratyphi B (strain ATCC BAA-1250 / SPB7)

Class: Purine metabolism

Member: 7-cyano-7-deazaguanine synthase, gene queC (SPAB_03120), UniProt A9MWC2, EC 6.3.4.20
  7-carboxy-7-carbaguanine + NH4(+) + 2 ATP => 7-cyano-7-carbaguanine + 2 AMP + 2 diphosphate + 2 H(+) [RHEA:27982]
  7-carboxy-7-carbaguanine + ATP + H(+) => 7-carboxyadenylyl-7-carbaguanine + diphosphate [RHEA:85175]
  7-carboxyadenylyl-7-carbaguanine + NH4(+) => 7-amido-7-carbaguanine + AMP + 2 H(+) [RHEA:85179]
  7-amido-7-carbaguanine + ATP => 7-iminomethyladenylyl-7-carbaguanine + diphosphate [RHEA:85183]
  7-iminomethyladenylyl-7-carbaguanine => 7-cyano-7-carbaguanine + AMP + H(+) [RHEA:85187]
  Cofactors: Zn(2+)
  Function: Catalyzes the ATP-dependent conversion of 7-carboxy-7-deazaguanine (CDG) to 7-cyano-7-deazaguanine (preQ(0)).
  Evidence for the pathway: by sequence model
